# Alopecia
Organism: Homo sapiens
Source: DisGeNet, disease

Members (13):
- ABCC2, AR, BRD4, CRH, HR, MTHFR, PARP1, SRD5A2, SUPV3L1, TNFRSF10A, VDR, ZDHHC13, ZFP36